Caption: A working model for the dose‐dependent and evolutionarily divergent regulation of cotton fiber development by the ethylene‐EIN3‐ERF‐COBL4 module. The model illustrates the ethylene biosynthesis and signaling pathway and its functional consequences on fiber development in allotetraploid G. hirsutum (AD genome) and its diploid ancestor G. arboreum (A genome), placed within the context of their evolutionary divergence from the D‐genome ancestor, G. raimondii. (Left panels, G. arboreum) Under normal conditions, G. arboreum exhibits low endogenous ethylene levels, which leads to a de‐repression of the downstream transcriptional cascade, resulting in thicker SCWs. Increasing ethylene levels via PK1‐mediated stabilization of ACS isoforms triggers a repressive signal, leading to the downregulation of the EIN3‐ERF‐COBL4 cascade. This functional inversion promotes fiber elongation at the expense of SCW deposition, yielding longer, thinner fibers. (Center panels, G. hirsutum) Under normal conditions, G. hirsutum maintains an optimal, intermediate ethylene level that supports maximal fiber elongation. Reducing ethylene via RNAi‐mediated suppression of GhACS1 impairs the activation of the EIN3‐ERF‐COBL4 cascade, resulting in fibers that are both shorter and have thinner SCWs. Conversely, increasing ethylene via PK1 overexpression leads to hyper‐activation of the cascade, promoting SCW deposition but prematurely halting elongation, which results in a “short‐but‐strong” fiber phenotype. This demonstrates a dose‐dependent effect and a regime‐specific balance between fiber length and strength: elevating ethylene above the elongation optimum yields shorter but stronger fibers, whereas lowering ethylene reduces both traits. (Right panel, G. raimondii) The D‐genome ancestor exhibits naturally high levels of ethylene, which correlate with the shortest and thinnest fibers, suggesting its developmental program is distinct from the other species. The relative abundance of molecules (ethylene) and protein complexes (blue EIN3 circles, pink ERF circles) visually represents their concentration or activity levels. Within each species panel, the thickness of arrow‐headed lines indicates the relative strength of promotion for ethylene synthesis and signal transduction; thicker lines denote stronger promotion, while thinner lines denote weaker promotion. The final fiber phenotype illustrates changes in length and SCW thickness. This model highlights how the functional rewiring of a physically conserved transcriptional cascade following polyploidization provides a molecular basis for species‐specific fiber traits and the dose‐dependent balance between fiber length and strength
Paper: Evolutionary Divergence of an Ethylene‐Responsive Transcriptional Cascade Governs a Dose‐Dependent Balance between Cotton Fiber Length and Strength. Jie Zhang, et al. Adv Sci (Weinh). 2026 Jan;13(5). PMC12850088, F7
Pathway figure: Working model for the dose‐dependent and evolutionarily divergent regulation of cotton fiber development by the ethylene‐EIN3‐ERF‐COBL4 module
